Organism: Mus musculus
Source: TRRUST v2
Content: regulatory links found by sentence-based text mining and checked by hand

Repressed targets (1):
- Mir200b (microRNA 200b): PMID 20832727

Targets, direction not stated (3):
- Bcl2l11 (BCL2 like 11): PMID 23852375
- Cdh1 (cadherin 1): PMID 18519590
- Dkk1 (dickkopf WNT signaling pathway inhibitor 1): PMID 19351856

Transcription factor: Suz12 (SUZ12 polycomb repressive complex 2 subunit)
